Folic Acid (part 29 of 43)
Mus musculus, Comparative Toxicogenomics Database, MeSH D005492

- [Methionine deficiency co-treated with Choline deficiency co-treated with Folic Acid deficiency] results in decreased methylation of POGZ gene (PMID 20938992)
- [Methionine deficiency co-treated with Choline deficiency co-treated with Folic Acid deficiency] results in increased methylation of POLA1 gene (PMID 20938992)
- Folic Acid inhibits the reaction [1,2-Dimethylhydrazine results in increased expression of POLD4 mRNA] (PMID 22206623)
- Folic Acid inhibits the reaction [1,2-Dimethylhydrazine results in increased expression of POLDIP2 mRNA] (PMID 22206623)
- [Methionine deficiency co-treated with Choline deficiency co-treated with Folic Acid deficiency] results in increased expression of POLE2 mRNA (PMID 20938992)
- Folic Acid inhibits the reaction [1,2-Dimethylhydrazine results in increased expression of POLE3 mRNA] (PMID 22206623)
- [Methionine deficiency co-treated with Choline deficiency co-treated with Folic Acid deficiency] results in decreased methylation of POLE3 gene (PMID 20938992)
- [1,2-Dimethylhydrazine co-treated with Folic Acid] results in decreased expression of POLG mRNA (PMID 22206623)
- [Methionine deficiency co-treated with Choline deficiency co-treated with Folic Acid deficiency] results in increased methylation of POLI gene (PMID 20938992)
- [1,2-Dimethylhydrazine co-treated with Folic Acid] results in decreased expression of POLM mRNA (PMID 22206623)
- Folic Acid inhibits the reaction [1,2-Dimethylhydrazine results in increased expression of POLR1A mRNA] (PMID 22206623)
- [Methionine deficiency co-treated with Choline deficiency co-treated with Folic Acid deficiency] results in increased expression of POLR1A mRNA (PMID 20938992)
- [1,2-Dimethylhydrazine co-treated with Folic Acid] results in decreased expression of POLR1C mRNA (PMID 22206623)
- Folic Acid inhibits the reaction [1,2-Dimethylhydrazine results in increased expression of POLR1D mRNA] (PMID 22206623)
- [1,2-Dimethylhydrazine co-treated with Folic Acid] results in decreased expression of POLR1H mRNA (PMID 22206623)
- [1,2-Dimethylhydrazine co-treated with Folic Acid] results in decreased expression of POLR1HAS mRNA (PMID 22206623)
- [Methionine deficiency co-treated with Choline deficiency co-treated with Folic Acid deficiency] results in increased methylation of POLR2A gene (PMID 20938992)
- [1,2-Dimethylhydrazine co-treated with Folic Acid] results in decreased expression of POLR2B mRNA (PMID 22206623)
- [1,2-Dimethylhydrazine co-treated with Folic Acid] results in decreased expression of POLR2C mRNA (PMID 22206623)
- [1,2-Dimethylhydrazine co-treated with Folic Acid] results in decreased expression of POLR2D mRNA (PMID 22206623)
- Folic Acid inhibits the reaction [1,2-Dimethylhydrazine results in increased expression of POLR2E mRNA] (PMID 22206623)
- [Methionine deficiency co-treated with Choline deficiency co-treated with Folic Acid deficiency] results in decreased methylation of POLR2E gene (PMID 20938992)
- Folic Acid inhibits the reaction [1,2-Dimethylhydrazine results in increased expression of POLR2F mRNA] (PMID 22206623)
- [1,2-Dimethylhydrazine co-treated with Folic Acid] results in decreased expression of POLR2G mRNA (PMID 22206623)
- [1,2-Dimethylhydrazine co-treated with Folic Acid] results in decreased expression of POLR2H mRNA (PMID 22206623)
- [1,2-Dimethylhydrazine co-treated with Folic Acid] results in decreased expression of POLR2I mRNA (PMID 22206623)
- [1,2-Dimethylhydrazine co-treated with Folic Acid] results in decreased expression of POLR2K mRNA (PMID 22206623)
- [1,2-Dimethylhydrazine co-treated with Folic Acid] results in decreased expression of POLR2L mRNA (PMID 22206623)
- [1,2-Dimethylhydrazine co-treated with Folic Acid] results in decreased expression of POLR2M mRNA (PMID 22206623)
- [1,2-Dimethylhydrazine co-treated with Folic Acid] results in increased expression of POLR3B mRNA (PMID 22206623)
- [Methionine deficiency co-treated with Choline deficiency co-treated with Folic Acid deficiency] results in increased methylation of POLR3B gene (PMID 20938992)
- Folic Acid inhibits the reaction [1,2-Dimethylhydrazine results in decreased expression of POLR3C mRNA] (PMID 22206623)
- [Methionine deficiency co-treated with Choline deficiency co-treated with Folic Acid deficiency] results in increased methylation of POLR3D gene (PMID 20938992)
- Folic Acid inhibits the reaction [1,2-Dimethylhydrazine results in increased expression of POLR3E mRNA] (PMID 22206623)
- [1,2-Dimethylhydrazine co-treated with Folic Acid] results in decreased expression of POLR3GL mRNA (PMID 22206623)
- [1,2-Dimethylhydrazine co-treated with Folic Acid] results in decreased expression of POLR3K mRNA (PMID 22206623)
- [1,2-Dimethylhydrazine co-treated with Folic Acid] results in decreased expression of POLRMT mRNA (PMID 22206623)
- [Methionine deficiency co-treated with Choline deficiency co-treated with Folic Acid deficiency] results in decreased methylation of POMGNT1 gene (PMID 20938992)
- [1,2-Dimethylhydrazine co-treated with Folic Acid] results in decreased expression of POMGNT2 mRNA (PMID 22206623)
- [1,2-Dimethylhydrazine co-treated with Folic Acid] results in decreased expression of POMP mRNA (PMID 22206623)
- [1,2-Dimethylhydrazine co-treated with Folic Acid] results in decreased expression of PON3 mRNA (PMID 22206623)
- [1,2-Dimethylhydrazine co-treated with Folic Acid] results in decreased expression of POP5 mRNA (PMID 22206623)
- [Methionine deficiency co-treated with Choline deficiency co-treated with Folic Acid deficiency] results in increased expression of POPDC1 mRNA (PMID 20938992)
- [Methionine deficiency co-treated with Choline deficiency co-treated with Folic Acid deficiency] results in increased methylation of POPDC3 gene (PMID 20938992)
- [1,2-Dimethylhydrazine co-treated with Folic Acid] results in decreased expression of POR mRNA (PMID 22206623)
- [Methionine deficiency co-treated with Choline deficiency co-treated with Folic Acid deficiency] results in increased expression of POSTN mRNA (PMID 20938992)
- [Methionine deficiency co-treated with Choline deficiency co-treated with Folic Acid deficiency] results in increased methylation of POT1B gene (PMID 20938992)
- [Methionine deficiency co-treated with Choline deficiency co-treated with Folic Acid deficiency] results in decreased methylation of POU2F2 gene (PMID 20938992)
- [Methionine deficiency co-treated with Choline deficiency co-treated with Folic Acid deficiency] results in increased methylation of POU3F1 gene (PMID 20938992)
- [Methionine deficiency co-treated with Choline deficiency co-treated with Folic Acid deficiency] results in decreased methylation of POU4F2 gene (PMID 20938992)
- [1,2-Dimethylhydrazine co-treated with Folic Acid] results in decreased expression of PPA1 mRNA (PMID 22206623)
- [1,2-Dimethylhydrazine co-treated with Folic Acid] results in decreased expression of PPA2 mRNA (PMID 22206623)
- [Methionine deficiency co-treated with Choline deficiency co-treated with Folic Acid deficiency] results in decreased methylation of PPAN gene (PMID 20938992)
- [Betaine co-treated with Choline co-treated with Folic Acid co-treated with Methionine co-treated with Vitamin B 12 co-treated with Zinc Sulfate co-treated with Ethanol] results in increased expression of PPARA protein (PMID 20118189)
- Folic Acid inhibits the reaction [1,2-Dimethylhydrazine results in decreased expression of PPARA mRNA] (PMID 22206623)
- [Methionine deficiency co-treated with Choline deficiency co-treated with Folic Acid deficiency] results in decreased expression of PPARA mRNA (PMID 20938992, 22872676)
- [1,2-Dimethylhydrazine co-treated with Folic Acid] results in decreased expression of PPARG mRNA (PMID 22206623)
- 6,7-dimethyl-2-(2E)-3-(1-methyl-2-phenyl-1H-pyrrolo(2,3-b)pyridin-3-yl-prop-2-enoyl)-1,2,3,4-tetrahydroisoquinoline hydrochloride inhibits the reaction [Folic Acid results in decreased expression of PPARGC1A protein] (PMID 31447676)
- 6,7-dimethyl-2-(2E)-3-(1-methyl-2-phenyl-1H-pyrrolo(2,3-b)pyridin-3-yl-prop-2-enoyl)-1,2,3,4-tetrahydroisoquinoline hydrochloride promotes the reaction [pyrazolanthrone inhibits the reaction [Folic Acid results in decreased expression of PPARGC1A protein]] (PMID 31447676)
- pyrazolanthrone inhibits the reaction [Folic Acid results in decreased expression of PPARGC1A protein] (PMID 31447676)
- pyrazolanthrone promotes the reaction [6,7-dimethyl-2-(2E)-3-(1-methyl-2-phenyl-1H-pyrrolo(2,3-b)pyridin-3-yl-prop-2-enoyl)-1,2,3,4-tetrahydroisoquinoline hydrochloride inhibits the reaction [Folic Acid results in decreased expression of PPARGC1A protein]] (PMID 31447676)
- [1,2-Dimethylhydrazine co-treated with Folic Acid] results in decreased expression of PPCS mRNA (PMID 22206623)
- [1,2-Dimethylhydrazine co-treated with Folic Acid] results in decreased expression of PPDPF mRNA (PMID 22206623)
- [1,2-Dimethylhydrazine co-treated with Folic Acid] results in decreased expression of PPFIA3 mRNA (PMID 22206623)
- [1,2-Dimethylhydrazine co-treated with Folic Acid] results in decreased expression of PPFIBP2 mRNA (PMID 22206623)
- [1,2-Dimethylhydrazine co-treated with Folic Acid] results in increased expression of PPIA mRNA (PMID 22206623)
- [1,2-Dimethylhydrazine co-treated with Folic Acid] results in decreased expression of PPIC mRNA (PMID 22206623)
- [1,2-Dimethylhydrazine co-treated with Folic Acid] results in decreased expression of PPID mRNA (PMID 22206623)
- Folic Acid inhibits the reaction [1,2-Dimethylhydrazine results in increased expression of PPIE mRNA] (PMID 22206623)
- [1,2-Dimethylhydrazine co-treated with Folic Acid] results in decreased expression of PPIF mRNA (PMID 22206623)
- [Methionine deficiency co-treated with Choline deficiency co-treated with Folic Acid deficiency] results in decreased methylation of PPIF gene (PMID 20938992)
- [1,2-Dimethylhydrazine co-treated with Folic Acid] results in increased expression of PPIG mRNA (PMID 22206623)
- [1,2-Dimethylhydrazine co-treated with Folic Acid] results in decreased expression of PPIL2 mRNA (PMID 22206623)
- [Methionine deficiency co-treated with Choline deficiency co-treated with Folic Acid deficiency] results in decreased methylation of PPIL4 gene (PMID 20938992)
- [1,2-Dimethylhydrazine co-treated with Folic Acid] results in decreased expression of PPIP5K2 mRNA (PMID 22206623)
- [Methionine deficiency co-treated with Choline deficiency co-treated with Folic Acid deficiency] results in increased expression of PPL mRNA (PMID 20938992)
- [1,2-Dimethylhydrazine co-treated with Folic Acid] results in decreased expression of PPM1A mRNA (PMID 22206623)
- [Methionine deficiency co-treated with Choline deficiency co-treated with Folic Acid deficiency] results in decreased methylation of PPM1A gene (PMID 20938992)
- Folic Acid inhibits the reaction [1,2-Dimethylhydrazine results in decreased expression of PPM1B mRNA] (PMID 22206623)
- [Methionine deficiency co-treated with Choline deficiency co-treated with Folic Acid deficiency] results in increased methylation of PPM1D gene (PMID 20938992)
- [1,2-Dimethylhydrazine co-treated with Folic Acid] results in increased expression of PPM1F mRNA (PMID 22206623)
- [Methionine deficiency co-treated with Choline deficiency co-treated with Folic Acid deficiency] results in decreased expression of PPM1L mRNA (PMID 20938992)
- Folic Acid inhibits the reaction [1,2-Dimethylhydrazine results in increased expression of PPME1 mRNA] (PMID 22206623)
- Folic Acid inhibits the reaction [1,2-Dimethylhydrazine results in increased expression of PPOX mRNA] (PMID 22206623)
- [Methionine deficiency co-treated with Choline deficiency co-treated with Folic Acid deficiency] results in increased methylation of PPP1CA gene (PMID 20938992)
- [1,2-Dimethylhydrazine co-treated with Folic Acid] results in decreased expression of PPP1CB mRNA (PMID 22206623)
- [Methionine deficiency co-treated with Choline deficiency co-treated with Folic Acid deficiency] results in decreased expression of PPP1R10 mRNA (PMID 20938992)
- [1,2-Dimethylhydrazine co-treated with Folic Acid] results in increased expression of PPP1R11 mRNA (PMID 22206623)
- [1,2-Dimethylhydrazine co-treated with Folic Acid] results in increased expression of PPP1R12A mRNA (PMID 22206623)
- [1,2-Dimethylhydrazine co-treated with Folic Acid] results in increased expression of PPP1R12C mRNA (PMID 22206623)
- [1,2-Dimethylhydrazine co-treated with Folic Acid] results in increased expression of PPP1R13B mRNA (PMID 22206623)
- [Methionine deficiency co-treated with Choline deficiency co-treated with Folic Acid deficiency] results in increased methylation of PPP1R14A gene (PMID 20938992)
- Folic Acid inhibits the reaction [1,2-Dimethylhydrazine results in increased expression of PPP1R14B mRNA] (PMID 22206623)
- [1,2-Dimethylhydrazine co-treated with Folic Acid] results in increased expression of PPP1R14C mRNA (PMID 22206623)
- [1,2-Dimethylhydrazine co-treated with Folic Acid] results in decreased expression of PPP1R14D mRNA (PMID 22206623)
- [Methionine deficiency co-treated with Choline deficiency co-treated with Folic Acid deficiency] results in decreased expression of PPP1R15B mRNA (PMID 20938992)
- Folic Acid inhibits the reaction [1,2-Dimethylhydrazine results in increased expression of PPP1R16A mRNA] (PMID 22206623)
- [Methionine deficiency co-treated with Choline deficiency co-treated with Folic Acid deficiency] results in increased methylation of PPP1R16B gene (PMID 20938992)
- [1,2-Dimethylhydrazine co-treated with Folic Acid] results in decreased expression of PPP1R2 mRNA (PMID 22206623)
- Folic Acid inhibits the reaction [1,2-Dimethylhydrazine results in increased expression of PPP1R35 mRNA] (PMID 22206623)
- [1,2-Dimethylhydrazine co-treated with Folic Acid] results in decreased expression of PPP1R37 mRNA (PMID 22206623)
- [Methionine deficiency co-treated with Choline deficiency co-treated with Folic Acid deficiency] results in decreased expression of PPP1R3C mRNA (PMID 20938992)
- [Methionine deficiency co-treated with Choline deficiency co-treated with Folic Acid deficiency] results in increased expression of PPP1R3F mRNA (PMID 20938992)
- [Methionine co-treated with Choline co-treated with Folic Acid co-treated with Betaine co-treated with Vitamin B 12 co-treated with Zinc] results in decreased expression of PPP1R3G mRNA (PMID 33549593)
- [Methionine deficiency co-treated with Choline deficiency co-treated with Folic Acid deficiency] results in decreased expression of PPP1R9A mRNA (PMID 20938992)
- [1,2-Dimethylhydrazine co-treated with Folic Acid] results in increased expression of PPP1R9B mRNA (PMID 22206623)
- [Methionine deficiency co-treated with Choline deficiency co-treated with Folic Acid deficiency] results in decreased methylation of PPP1R9B gene (PMID 20938992)
- [1,2-Dimethylhydrazine co-treated with Folic Acid] results in decreased expression of PPP2CA mRNA (PMID 22206623)
- Folic Acid deficiency promotes the reaction [Streptozocin results in decreased methylation of PPP2CA protein] (PMID 28422052)
- Folic Acid inhibits the reaction [Streptozocin results in decreased methylation of PPP2CA protein] (PMID 28422052)
- [Methionine deficiency co-treated with Choline deficiency co-treated with Folic Acid deficiency] results in increased methylation of PPP2CA gene (PMID 20938992)
- Folic Acid inhibits the reaction [1,2-Dimethylhydrazine results in increased expression of PPP2R1A mRNA] (PMID 22206623)
- [1,2-Dimethylhydrazine co-treated with Folic Acid] results in increased expression of PPP2R2C mRNA (PMID 22206623)
- [Methionine deficiency co-treated with Choline deficiency co-treated with Folic Acid deficiency] results in increased methylation of PPP2R2C gene (PMID 20938992)
- [1,2-Dimethylhydrazine co-treated with Folic Acid] results in decreased expression of PPP2R2D mRNA (PMID 22206623)
- [1,2-Dimethylhydrazine co-treated with Folic Acid] results in decreased expression of PPP2R3C mRNA (PMID 22206623)
- Folic Acid inhibits the reaction [1,2-Dimethylhydrazine results in decreased expression of PPP2R5A mRNA] (PMID 22206623)
- [Methionine deficiency co-treated with Choline deficiency co-treated with Folic Acid deficiency] results in decreased expression of PPP2R5A mRNA (PMID 20938992)
- [Methionine deficiency co-treated with Choline deficiency co-treated with Folic Acid deficiency] results in increased methylation of and results in decreased expression of PPP2R5A (PMID 20938992)
- [Methionine deficiency co-treated with Choline deficiency co-treated with Folic Acid deficiency] results in increased methylation of PPP2R5A gene (PMID 20938992)
- [1,2-Dimethylhydrazine co-treated with Folic Acid] results in decreased expression of PPP2R5C mRNA (PMID 22206623)
- [1,2-Dimethylhydrazine co-treated with Folic Acid] results in decreased expression of PPP2R5D mRNA (PMID 22206623)
- [Methionine deficiency co-treated with Choline deficiency co-treated with Folic Acid deficiency] results in decreased expression of PPP2R5E mRNA (PMID 20938992)
- [Methionine deficiency co-treated with Choline deficiency co-treated with Folic Acid deficiency] results in increased methylation of PPP2R5E gene (PMID 20938992)
- [1,2-Dimethylhydrazine co-treated with Folic Acid] results in increased expression of PPP3CB mRNA (PMID 22206623)
- [Methionine deficiency co-treated with Choline deficiency co-treated with Folic Acid deficiency] results in increased expression of PPP3CC mRNA (PMID 20938992)
- Folic Acid inhibits the reaction [1,2-Dimethylhydrazine results in decreased expression of PPP3R1 mRNA] (PMID 22206623)
- [1,2-Dimethylhydrazine co-treated with Folic Acid] results in decreased expression of PPP4C mRNA (PMID 22206623)
- [Methionine deficiency co-treated with Choline deficiency co-treated with Folic Acid deficiency] results in decreased methylation of PPP4R1L gene (PMID 20938992)
- [Methionine deficiency co-treated with Choline deficiency co-treated with Folic Acid deficiency] results in increased expression of PPP6R3 mRNA (PMID 20938992)
- [Methionine deficiency co-treated with Choline deficiency co-treated with Folic Acid deficiency] results in increased methylation of PPP6R3 gene (PMID 20938992)
- [Methionine deficiency co-treated with Choline deficiency co-treated with Folic Acid deficiency] results in decreased methylation of PPRC1 gene (PMID 20938992)
- [Methionine deficiency co-treated with Choline deficiency co-treated with Folic Acid deficiency] results in increased expression of PPT1 mRNA (PMID 20938992)
- [1,2-Dimethylhydrazine co-treated with Folic Acid] results in decreased expression of PPT2 mRNA (PMID 22206623)
- [1,2-Dimethylhydrazine co-treated with Folic Acid] results in decreased expression of PPTC7 mRNA (PMID 22206623)
- Folic Acid inhibits the reaction [1,2-Dimethylhydrazine results in increased expression of PQBP1 mRNA] (PMID 22206623)
- Folic Acid inhibits the reaction [1,2-Dimethylhydrazine results in increased expression of PRAF2 mRNA] (PMID 22206623)
- [1,2-Dimethylhydrazine co-treated with Folic Acid] results in increased expression of PRAMEL12 mRNA (PMID 22206623)
- Folic Acid inhibits the reaction [1,2-Dimethylhydrazine results in increased expression of PRCC mRNA] (PMID 22206623)
- [1,2-Dimethylhydrazine co-treated with Folic Acid] results in decreased expression of PRCP mRNA (PMID 22206623)
- [Methionine deficiency co-treated with Choline deficiency co-treated with Folic Acid deficiency] results in increased expression of PRDM1 mRNA (PMID 20938992)
- [Methionine deficiency co-treated with Choline deficiency co-treated with Folic Acid deficiency] results in decreased methylation of PRDM12 gene (PMID 20938992)
- [Methionine deficiency co-treated with Choline deficiency co-treated with Folic Acid deficiency] results in increased methylation of PRDM13 gene (PMID 20938992)
- [Methionine deficiency co-treated with Choline deficiency co-treated with Folic Acid deficiency] results in decreased methylation of and results in increased expression of PRDM16 (PMID 20938992)
- [Methionine deficiency co-treated with Choline deficiency co-treated with Folic Acid deficiency] results in decreased methylation of PRDM16 gene (PMID 20938992)
- [Methionine deficiency co-treated with Choline deficiency co-treated with Folic Acid deficiency] results in increased expression of PRDM16 mRNA (PMID 20938992)
- [Methionine deficiency co-treated with Choline deficiency co-treated with Folic Acid deficiency] results in increased expression of PRDM5 mRNA (PMID 20938992)
- [1,2-Dimethylhydrazine co-treated with Folic Acid] results in decreased expression of PRDX1 mRNA (PMID 22206623)
- [1,2-Dimethylhydrazine co-treated with Folic Acid] results in decreased expression of PRDX3 mRNA (PMID 22206623)
- [1,2-Dimethylhydrazine co-treated with Folic Acid] results in decreased expression of PRDX4 mRNA (PMID 22206623)
- [Methionine deficiency co-treated with Choline deficiency co-treated with Folic Acid deficiency] results in increased methylation of PRDX5 gene (PMID 20938992)
- [Methionine deficiency co-treated with Choline deficiency co-treated with Folic Acid deficiency] results in decreased expression of PRDX6-PS2 mRNA (PMID 20938992)
- Folic Acid inhibits the reaction [1,2-Dimethylhydrazine results in increased expression of PREB mRNA] (PMID 22206623)
- [1,2-Dimethylhydrazine co-treated with Folic Acid] results in decreased expression of PRELID3B mRNA (PMID 22206623)
- [1,2-Dimethylhydrazine co-treated with Folic Acid] results in decreased expression of PREP mRNA (PMID 22206623)
- [Methionine deficiency co-treated with Choline deficiency co-treated with Folic Acid deficiency] results in decreased methylation of PREX2 gene (PMID 20938992)
- [Methionine deficiency co-treated with Choline deficiency co-treated with Folic Acid deficiency] results in decreased methylation of PRICKLE1 gene (PMID 20938992)
- [1,2-Dimethylhydrazine co-treated with Folic Acid] results in decreased expression of PRIM1 mRNA (PMID 22206623)
- [1,2-Dimethylhydrazine co-treated with Folic Acid] results in decreased expression of PRKAB1 mRNA (PMID 22206623)
- Folic Acid inhibits the reaction [1,2-Dimethylhydrazine results in increased expression of PRKAB2 mRNA] (PMID 22206623)
- [Methionine deficiency co-treated with Choline deficiency co-treated with Folic Acid deficiency] results in increased expression of PRKAB2 mRNA (PMID 20938992)
- Folic Acid inhibits the reaction [1,2-Dimethylhydrazine results in decreased expression of PRKACB mRNA] (PMID 22206623)
- [1,2-Dimethylhydrazine co-treated with Folic Acid] results in decreased expression of PRKAG1 mRNA (PMID 22206623)
- [Methionine deficiency co-treated with Choline deficiency co-treated with Folic Acid deficiency] results in increased methylation of PRKAG1 gene (PMID 20938992)
- Folic Acid inhibits the reaction [1,2-Dimethylhydrazine results in decreased expression of PRKAG2 mRNA] (PMID 22206623)
- [Methionine deficiency co-treated with Choline deficiency co-treated with Folic Acid deficiency] results in decreased methylation of PRKAG2 gene (PMID 20938992)
- [1,2-Dimethylhydrazine co-treated with Folic Acid] results in decreased expression of PRKAR1A mRNA (PMID 22206623)
- [Methionine deficiency co-treated with Choline deficiency co-treated with Folic Acid deficiency] results in decreased methylation of PRKAR2A gene (PMID 20938992)
- [1,2-Dimethylhydrazine co-treated with Folic Acid] results in decreased expression of PRKAR2B mRNA (PMID 22206623)
- Folic Acid inhibits the reaction [1,2-Dimethylhydrazine results in decreased expression of PRKCA mRNA] (PMID 22206623)
- [Methionine deficiency co-treated with Choline deficiency co-treated with Folic Acid deficiency] results in decreased methylation of and results in increased expression of PRKCB (PMID 20938992)
- [Methionine deficiency co-treated with Choline deficiency co-treated with Folic Acid deficiency] results in decreased methylation of PRKCB gene (PMID 20938992)
- Folic Acid inhibits the reaction [1,2-Dimethylhydrazine results in increased expression of PRKCD mRNA] (PMID 22206623)
- Folic Acid inhibits the reaction [1,2-Dimethylhydrazine results in decreased expression of PRKCI mRNA] (PMID 22206623)
- [1,2-Dimethylhydrazine co-treated with Folic Acid] results in increased expression of PRKD3 mRNA (PMID 22206623)
- [1,2-Dimethylhydrazine co-treated with Folic Acid] results in decreased expression of PRKRA mRNA (PMID 22206623)
- [Methionine deficiency co-treated with Choline deficiency co-treated with Folic Acid deficiency] results in decreased methylation of PRKRIP1 gene (PMID 20938992)
- [1,2-Dimethylhydrazine co-treated with Folic Acid] results in decreased expression of PRKX mRNA (PMID 22206623)
- Folic Acid inhibits the reaction [1,2-Dimethylhydrazine results in decreased expression of PRL3B1 mRNA] (PMID 22206623)
- [Doxorubicin co-treated with Folic Acid] results in increased expression of PRLR mRNA (PMID 28608983)
- Folic Acid inhibits the reaction [1,2-Dimethylhydrazine results in increased expression of PRMT1 mRNA] (PMID 22206623)
- [Methionine deficiency co-treated with Choline deficiency co-treated with Folic Acid deficiency] results in increased methylation of PRMT1 gene (PMID 20938992)
- [1,2-Dimethylhydrazine co-treated with Folic Acid] results in decreased expression of PRMT2 mRNA (PMID 22206623)
- [Methionine deficiency co-treated with Choline deficiency co-treated with Folic Acid deficiency] results in increased expression of PRMT2 mRNA (PMID 20938992)
- Folic Acid inhibits the reaction [1,2-Dimethylhydrazine results in increased expression of PRMT5 mRNA] (PMID 22206623)
- [Methionine deficiency co-treated with Choline deficiency co-treated with Folic Acid deficiency] results in decreased methylation of PRMT5 gene (PMID 20938992)
- Folic Acid inhibits the reaction [1,2-Dimethylhydrazine results in increased expression of PRMT7 mRNA] (PMID 22206623)
- [1,2-Dimethylhydrazine co-treated with Folic Acid] results in decreased expression of PRNP mRNA (PMID 22206623)
- [Methionine deficiency co-treated with Choline deficiency co-treated with Folic Acid deficiency] results in increased expression of PROCR mRNA (PMID 20938992)
- [1,2-Dimethylhydrazine co-treated with Folic Acid] results in decreased expression of PRODH mRNA (PMID 22206623)
- [Choline deficiency co-treated with Folic Acid deficiency co-treated with Methionine deficiency] results in decreased expression of PROK1 mRNA (PMID 29127188)
- [Methionine deficiency co-treated with Choline deficiency co-treated with Folic Acid deficiency] results in decreased methylation of PROK2 gene (PMID 20938992)
- [Methionine deficiency co-treated with Choline deficiency co-treated with Folic Acid deficiency] results in increased expression of PROM1 mRNA (PMID 20938992)
- [1,2-Dimethylhydrazine co-treated with Folic Acid] results in decreased expression of PROS1 mRNA (PMID 22206623)
- [1,2-Dimethylhydrazine co-treated with Folic Acid] results in decreased expression of PRPF3 mRNA (PMID 22206623)
- [1,2-Dimethylhydrazine co-treated with Folic Acid] results in decreased expression of PRPF38A mRNA (PMID 22206623)
- [1,2-Dimethylhydrazine co-treated with Folic Acid] results in decreased expression of PRPF39 mRNA (PMID 22206623)
- Folic Acid inhibits the reaction [1,2-Dimethylhydrazine results in increased expression of PRPF40B mRNA] (PMID 22206623)
- [Methionine deficiency co-treated with Choline deficiency co-treated with Folic Acid deficiency] results in decreased methylation of PRPF4B gene (PMID 20938992)
- [1,2-Dimethylhydrazine co-treated with Folic Acid] results in decreased expression of PRPF6 mRNA (PMID 22206623)
- [Methionine deficiency co-treated with Choline deficiency co-treated with Folic Acid deficiency] results in increased methylation of PRPF8 gene (PMID 20938992)
- [Methionine deficiency co-treated with Choline deficiency co-treated with Folic Acid deficiency] results in increased methylation of PRPS1L3 gene (PMID 20938992)
- [1,2-Dimethylhydrazine co-treated with Folic Acid] results in decreased expression of PRPSAP2 mRNA (PMID 22206623)
- [1,2-Dimethylhydrazine co-treated with Folic Acid] results in decreased expression of PRR13 mRNA (PMID 22206623)
- [1,2-Dimethylhydrazine co-treated with Folic Acid] results in decreased expression of PRR14L mRNA (PMID 22206623)
- [Methionine deficiency co-treated with Choline deficiency co-treated with Folic Acid deficiency] results in increased methylation of PRR15 gene (PMID 20938992)
- [1,2-Dimethylhydrazine co-treated with Folic Acid] results in decreased expression of PRR15L mRNA (PMID 22206623)
- [Methionine deficiency co-treated with Choline deficiency co-treated with Folic Acid deficiency] results in increased expression of PRR15L mRNA (PMID 20938992)
- Folic Acid inhibits the reaction [1,2-Dimethylhydrazine results in decreased expression of PRR3 mRNA] (PMID 22206623)
- Folic Acid inhibits the reaction [1,2-Dimethylhydrazine results in increased expression of PRRC2A mRNA] (PMID 22206623)
- Folic Acid inhibits the reaction [1,2-Dimethylhydrazine results in decreased expression of PRRC2B mRNA] (PMID 22206623)
- [1,2-Dimethylhydrazine co-treated with Folic Acid] results in decreased expression of PRRG2 mRNA (PMID 22206623)
- Folic Acid inhibits the reaction [1,2-Dimethylhydrazine results in decreased expression of PRRT1 mRNA] (PMID 22206623)
- [Methionine deficiency co-treated with Choline deficiency co-treated with Folic Acid deficiency] results in decreased methylation of PRRX1 gene (PMID 20938992)
- [Methionine deficiency co-treated with Choline deficiency co-treated with Folic Acid deficiency] results in decreased methylation of PRRX2 gene (PMID 20938992)
- [Methionine deficiency co-treated with Choline deficiency co-treated with Folic Acid deficiency] results in increased expression of PRSS16 mRNA (PMID 20938992)
- Folic Acid inhibits the reaction [1,2-Dimethylhydrazine results in decreased expression of PRSS23 mRNA] (PMID 22206623)
